SRP68 (Homo sapiens): relations recorded in Comparative Toxicogenomics Database
Pathway Commons computed the links between genes from records about chemicals. Many just mean that two genes share a chemical or a treatment in the cited papers.

SRP68 has its state changed by OGA.
SRP68 is affected by 2,2',4,4'-Tetrabromodiphenyl ether [PMID 31675489]; Arsenic [PMID 16835338]; CGP 52608 [PMID 28238834]; FR900359 [PMID 37730182]; N(alpha)-methyl-L-tryptophan [PMID 31054353]; Resveratrol [PMID 23557933]; aristolochic acid A [PMID 33212167]; benzo[a]pyrene [PMID 27901495]; bisphenol A [PMID 34186270]; caffeine [PMID 35688186]; copper(II) sulfate [PMID 16973896, 19549813]; crocidolite asbestos [PMID 29523930]; cyclosporin A [PMID 20106945, 25562108]; cylindrospermopsin [PMID 24921660]; enzyme inhibitor [PMID 23301498]; ivermectin [PMID 32959892]; methyl methanesulfonate [PMID 23649840]; ozone [PMID 35430440]; ribonucleotide; sodium arsenite [PMID 30528433]; testosterone undecanoate [PMID 19074003]; tetrahydropalmatine [PMID 20109541]; tunicamycin [PMID 22378314]; valproic acid [PMID 17292431, 25979313, 29154799].
SRP68 is in a complex with RORA.